HSF4 (Homo sapiens): relations recorded in PhosphoSitePlus

HSF4 has its phosphorylation controlled by MAP2K6 [PMID 24361130]; MAPK1 [PMID 16371476, 20620219, 27251275, 30316871]; MAPK3 [PMID 16371476, 20620219, 27251275, 30316871].